Pathway: chorismate biosynthesis
Organism: Sodalis glossinidius (strain morsitans)

Class: Metabolic intermediate biosynthesis

Sub-pathway: chorismate from D-erythrose 4-phosphate and phosphoenolpyruvate
Step 2 of 7: 3-dehydroquinate synthase, gene aroB (SG2308), UniProt Q2NQJ2, EC 4.2.3.4
  7-phospho-2-dehydro-3-deoxy-D-arabino-heptonate = 3-dehydroquinate + phosphate [RHEA:21968]
  Cofactors: Co(2+), Zn(2+), NAD(+)
  Location: Cytoplasm
  Function: Catalyzes the conversion of 3-deoxy-D-arabino-heptulosonate 7-phosphate (DAHP) to dehydroquinate (DHQ).
  Evidence for the pathway: by sequence model
Step 3 of 7: 3-dehydroquinate dehydratase, gene aroQ (SG0154), UniProt Q2NWP6, EC 4.2.1.10
  3-dehydroquinate = 3-dehydroshikimate + H2O [RHEA:21096]
  Evidence for the pathway: by sequence model
Step 4 of 7: Shikimate dehydrogenase (NADP(+)), gene aroE (SG2242), UniProt Q2NQQ8, EC 1.1.1.25
  shikimate + NADP(+) = 3-dehydroshikimate + NADPH + H(+) [RHEA:17737]
  Evidence for the pathway: by sequence model
Step 5 of 7: Shikimate kinase 1, gene aroK (SG2309), UniProt Q2NQJ1, EC 2.7.1.71
  shikimate + ATP = 3-phosphoshikimate + ADP + H(+) [RHEA:13121]
  Cofactors: Mg(2+)
  Location: Cytoplasm
  Evidence for the pathway: by sequence model
Step 5 of 7: Shikimate kinase 2, gene aroL (SG0634), UniProt Q2NVB6, EC 2.7.1.71
  shikimate + ATP = 3-phosphoshikimate + ADP + H(+) [RHEA:13121]
  Cofactors: Mg(2+)
  Location: Cytoplasm
  Evidence for the pathway: by sequence model
Step 6 of 7: 3-phosphoshikimate 1-carboxyvinyltransferase, gene aroA (SG0991), UniProt Q2NUA9, EC 2.5.1.19
  3-phosphoshikimate + phosphoenolpyruvate => 5-O-(1-carboxyvinyl)-3-phosphoshikimate + phosphate [RHEA:21256]
  Location: Cytoplasm
  Evidence for the pathway: by sequence model
Step 7 of 7: Chorismate synthase, gene aroC (SG1627), UniProt Q2NSH3, EC 4.2.3.5
  5-O-(1-carboxyvinyl)-3-phosphoshikimate = chorismate + phosphate [RHEA:21020]
  Cofactors: FMNH2
  Function: Catalyzes the anti-1,4-elimination of the C-3 phosphate and the C-6 proR hydrogen from 5-enolpyruvylshikimate-3-phosphate (EPSP) to yield chorismate, which is the branch point compound that serves as the starting substrate for the three terminal pathways of aromatic amino acid biosynthesis. This reaction introduces a second double bond into the aromatic ring system.
  Evidence for the pathway: by sequence model
